Organism: Rhodopseudomonas palustris (strain BisA53)

Sub-pathway: chorismate from D-erythrose 4-phosphate and phosphoenolpyruvate
Step 2 of 7: 3-dehydroquinate synthase, gene aroB (RPE_0144), UniProt Q07VC9, EC 4.2.3.4
  7-phospho-2-dehydro-3-deoxy-D-arabino-heptonate = 3-dehydroquinate + phosphate [RHEA:21968]
  Cofactors: Co(2+), Zn(2+), NAD(+)
  Location: Cytoplasm
  Evidence for the pathway: by sequence model
Step 3 of 7: 3-dehydroquinate dehydratase, gene aroQ (RPE_2986), UniProt Q07MB1, EC 4.2.1.10
  3-dehydroquinate = 3-dehydroshikimate + H2O [RHEA:21096]
  Evidence for the pathway: by sequence model
Step 6 of 7: 3-phosphoshikimate 1-carboxyvinyltransferase, gene aroA (RPE_0444), UniProt Q07UI1, EC 2.5.1.19
  3-phosphoshikimate + phosphoenolpyruvate => 5-O-(1-carboxyvinyl)-3-phosphoshikimate + phosphate [RHEA:21256]
  Location: Cytoplasm
  Evidence for the pathway: by sequence model
Step 7 of 7: Chorismate synthase, gene aroC (RPE_4589), UniProt Q07HS5, EC 4.2.3.5
  5-O-(1-carboxyvinyl)-3-phosphoshikimate = chorismate + phosphate [RHEA:21020]
  Cofactors: FMNH2
  Evidence for the pathway: by sequence model

Pathway: chorismate biosynthesis (metabolic intermediate biosynthesis) in Rhodopseudomonas palustris (strain BisA53).
